cell in Bordetella pertussis
Subsystem of Suyama2022 - Bordetella pertussis iMAT models (BioModels MODEL2205270001), a genome-scale metabolic model of Bordetella pertussis. It holds 161 reactions and 197 genes.

1. L-glutamate transport via diffusion (extracellular to periplasm)
   L-Glutamate [extracellular space] <=> L-Glutamate [periplasm]

2. putative sodium/glutamate symport carrier protein
   L-Glutamate [periplasm] + Sodium [periplasm] <=> L-Glutamate [cytosol] + Sodium [cytosol]
   Genes: COBRAProtein41

3. glutamate dehydrogenase (NADPH), EC 1.4.1.13, 1.4.1.3, 1.4.1.4
   L-Glutamate + H2O + NADP+ <=> 2-Oxoglutarate + H+ + NADPH + Ammonium  (cytosol)
   Genes: COBRAProtein675 or COBRAProtein676

4. acetylornithine transaminase protein, EC 2.6.1.11
   N2-Acetyl-L-ornithine + 2-Oxoglutarate <=> N-Acetyl-L-glutamate 5-semialdehyde + L-Glutamate  (cytosol)
   Genes: COBRAProtein542 or COBRAProtein543

5. acetylornithine deacetylase
   N-Acetyl-L-glutamate 5-semialdehyde + H2O => Acetate + L-Glutamate 5-semialdehyde  (cytosol)
   Genes: COBRAProtein685 or COBRAProtein686

6. acetyl-CoA synthetase, EC 6.2.1.1
   Acetate + ATP + CoA => Acetyl-CoA + AMP + Diphosphate  (cytosol)
   Genes: COBRAProtein651

7. acetyl-CoA acetyltransferase, EC 2.3.1.9
   2 Acetyl-CoA <=> Acetoacetyl-CoA + CoA  (cytosol)
   Genes: COBRAProtein640

8. _3-oxoacid CoA-transferase
   Acetoacetate + Succinyl-CoA <=> Acetoacetyl-CoA + Succinate  (cytosol)
   Genes: COBRAProtein32

9. succinate dehydrogenase iron-sulfur subunit or succinate dehydrogenase flavoprotein subunit or succinate dehydrogenase hydrophobic membrane anchor protein or succinate dehydrogenase cytochrome B subunit
   Ubiquinone-8 + Succinate => Fumarate + Ubiquinol-8  (cytosol)
   Genes: COBRAProtein526 or COBRAProtein527 or COBRAProtein528 or COBRAProtein529

10. fumarate hydratase, EC 4.2.1.2
   Fumarate + H2O <=> L-Malate  (cytosol)
   Genes: COBRAProtein456

11. malic enzyme, EC 1.1.1.40
   L-Malate + NADP+ => CO2 + NADPH + Pyruvate  (cytosol)
   Genes: COBRAProtein503

12. acetolactate synthase large subunit or acetolactate synthase 3 regulatory subunit, EC 2.2.1.6
   2-Oxobutanoate + H+ + Pyruvate => (S)-2-Aceto-2-hydroxybutanoate + CO2  (cytosol)
   Genes: COBRAProtein299 or COBRAProtein300

13. ketol-acid reductoisomerase, EC 1.1.1.86
   (S)-2-Aceto-2-hydroxybutanoate + H+ + NADPH <=> (R)-2,3-Dihydroxy-3-methylpentanoate + NADP+  (cytosol)
   Genes: COBRAProtein472

14. dihydroxy-acid dehydratase, EC 4.2.1.9
   (R)-2,3-Dihydroxy-3-methylpentanoate => (S)-3-Methyl-2-oxopentanoate + H2O  (cytosol)
   Genes: COBRAProtein43

15. branched-chain amino acid dehydrogenase complex
   (S)-3-Methyl-2-oxopentanoate + CoA + NAD+ => (S)-2-methylbutanoyl-coenzyme A + CO2 + NADH  (cytosol)
   Genes: (COBRAProtein100 or COBRAProtein101 or COBRAProtein102 or COBRAProtein103) and (COBRAProtein104 or COBRAProtein105 or COBRAProtein106) and COBRAProtein107

16. acyl-CoA dehydrogenase (2-methylbutanoyl-CoA)
   (S)-2-methylbutanoyl-coenzyme A + FAD <=> trans-2-methylbut-2-enoyl-coenzyme A (2-methylcrotonyl-coenzyme A) + FADH2  (cytosol)
   Genes: COBRAProtein200 or COBRAProtein201

17. enoyl-CoA hydratase
   trans-2-methylbut-2-enoyl-coenzyme A (2-methylcrotonyl-coenzyme A) => (2S,3S)-3-hydroxy-2-methylbutanoyl-coenzyme A + H2O  (cytosol)
   Genes: COBRAProtein151 or COBRAProtein138 or COBRAProtein152 or COBRAProtein153 or COBRAProtein154 or COBRAProtein155 or COBRAProtein139 or COBRAProtein156 or COBRAProtein157 or COBRAProtein158 or COBRAProtein159 or COBRAProtein160 or COBRAProtein137 or COBRAProtein161 or COBRAProtein162

18. 3-hydroxy-2-methylbutanoyl-CoA dehydrogenase
   (2S,3S)-3-hydroxy-2-methylbutanoyl-coenzyme A + NAD+ <=> 2-methylacetoacetyl-coenzyme A + H+ + NADH  (cytosol)
   Genes: COBRAProtein44

19. acetyl-CoA C-acyltransferase (propionyl-CoA)
   2-methylacetoacetyl-coenzyme A + CoA + 2 H2O => Acetyl-CoA + Propanoyl-CoA  (cytosol)
   Genes: COBRAProtein661 or COBRAProtein281 or COBRAProtein662 or COBRAProtein640

20. 2-isopropylmalate synthase, EC 2.3.3.13
   3-Methyl-2-oxobutanoate + Acetyl-CoA + H2O => 3-Carboxy-3-hydroxy-4-methylpentanoate + CoA + H+  (cytosol)
   Genes: COBRAProtein745

21. isopropylmalate isomerase large subunit or isopropylmalate isomerase small subunit, EC 4.2.1.33
   2-Isopropylmaleate + H2O <=> 3-Carboxy-3-hydroxy-4-methylpentanoate  (cytosol)
   Genes: COBRAProtein393 or COBRAProtein394

22. N-acetylglutamate synthase, EC 2.3.1.1
   Acetyl-CoA + L-Glutamate => N-Acetyl-L-glutamate + CoA + H+  (cytosol)
   Genes: COBRAProtein280 or COBRAProtein477

23. glutamate N-acetyl transferase
   N2-Acetyl-L-ornithine + L-Glutamate <=> N-Acetyl-L-glutamate + Ornithine  (cytosol)
   Genes: COBRAProtein280

24. acetylglutamate kinase, EC 2.7.2.8
   N-Acetyl-L-glutamate + ATP => N-Acetyl-L-glutamyl 5-phosphate + ADP  (cytosol)
   Genes: COBRAProtein627

25. N-acetyl-gamma-glutamyl-phosphate reductase, EC 1.2.1.38
   N-Acetyl-L-glutamate 5-semialdehyde + NADP+ + Phosphate <=> N-Acetyl-L-glutamyl 5-phosphate + H+ + NADPH  (cytosol)
   Genes: COBRAProtein751

26. Ornithine Decarboxylase, EC 4.1.1.17
   H+ + Ornithine => CO2 + Putrescine  (cytosol)
   Genes: COBRAProtein357

27. putrescine aminotransferase, EC 2.6.1.29, 2.6.1.82
   2-Oxoglutarate + Putrescine => 4-Aminobutanal + L-Glutamate  (cytosol)
   Genes: COBRAProtein225 or COBRAProtein434 or COBRAProtein542 or COBRAProtein435

28. 4-aminobutanal dehydrogenase, EC 1.2.1.-, 1.2.1.19, 1.2.1.3
   4-Aminobutanal + H2O + NAD+ <=> 4-Aminobutanoate + 2 H+ + NADH  (cytosol)
   Genes: COBRAProtein3

29. 4-aminobutyrate aminotransferase, EC 2.6.1.19
   4-Aminobutanoate + 2-Oxoglutarate => L-Glutamate + Succinic semialdehyde  (cytosol)
   Genes: COBRAProtein434 or COBRAProtein435

30. glutamine synthetase, EC 6.3.1.2
   ATP + L-Glutamate + Ammonium => ADP + L-Glutamine + H+ + Phosphate  (cytosol)
   Genes: COBRAProtein613

31. carbamoyl phosphate synthase, EC 6.3.5.5
   2 ATP + L-Glutamine + H2O + Bicarbonate => 2 ADP + Carbamoyl phosphate + L-Glutamate + 2 H+ + Phosphate  (cytosol)
   Genes: COBRAProtein163 and COBRAProtein164

32. ornithine carbamoyltransferase, EC 2.1.3.3
   Carbamoyl phosphate + Ornithine <=> L-Citrulline + H+ + Phosphate  (cytosol)
   Genes: COBRAProtein718

33. argininosuccinate synthase, EC 6.3.4.5
   L-Aspartate + ATP + L-Citrulline => AMP + N(omega)-(L-Arginino)succinate + H+ + Diphosphate  (cytosol)
   Genes: COBRAProtein684

34. argininosuccinate lyase, EC 4.3.2.1
   N(omega)-(L-Arginino)succinate <=> L-Arginine + Fumarate  (cytosol)
   Genes: COBRAProtein533

35. OrNonerg/Lys decarboxylase, EC 4.1.1.19
   L-Arginine + H+ => Agmatine + CO2  (cytosol)
   Genes: COBRAProtein357

36. agmatinase, EC 3.5.3.11
   Agmatine + H2O => Putrescine + Urea  (cytosol)
   Genes: COBRAProtein727

37. urea transport
   Urea [periplasm] <=> Urea [cytosol]

38. arginase, EC 3.5.3.1
   L-Arginine + H2O => Ornithine + Urea  (cytosol)
   Genes: COBRAProtein544

39. ornithine-glutamate transaminase
   2-Oxoglutarate + Ornithine <=> L-Glutamate 5-semialdehyde + L-Glutamate  (cytosol)
   Genes: COBRAProtein225

40. aspartate transaminase, EC 2.6.1.1
   2-Oxoglutarate + L-Aspartate <=> L-Glutamate + Oxaloacetate  (cytosol)
   Genes: COBRAProtein361

41. D-alanine aminotransferase, EC 2.6.1.21
   2-Oxoglutarate + D-Alanine <=> L-Glutamate + Pyruvate  (cytosol)
   Genes: COBRAProtein346 or COBRAProtein347

42. D-phenylalanine aminotransferase
   D-Phenylalanine + Pyruvate <=> D-Alanine + Phenylpyruvate  (cytosol)
   Genes: COBRAProtein346 or COBRAProtein347

43. acetolactate synthase large subunit or acetolactate synthase 3 regulatory subunit, EC 2.2.1.6
   H+ + 2 Pyruvate => (S)-2-Acetolactate + CO2  (cytosol)
   Genes: COBRAProtein299 or COBRAProtein300

44. ketol-acid reductoisomerase, EC 1.1.1.383, 1.1.1.86
   (R)-2,3-Dihydroxy-3-methylbutanoate + NADP+ <=> (S)-2-Acetolactate + H+ + NADPH  (cytosol)
   Genes: COBRAProtein472

45. pyruvate dehydrogenase subunit E1 or dihydrolipoamide acetyltransferase or dihydrolipoamide dehydrogenase, EC 1.2.1, 1.2.1.51, 1.2.4.1
   CoA + NAD+ + Pyruvate => Acetyl-CoA + CO2 + NADH  (cytosol)
   Genes: COBRAProtein102 or COBRAProtein107 or COBRAProtein106

46. malate synthase G, EC 2.3.3.9
   Acetyl-CoA + Glyoxylate + H2O => CoA + H+ + L-Malate  (cytosol)
   Genes: COBRAProtein313

47. malate dehydrogenase, EC 1.1.1.299, 1.1.1.37
   L-Malate + NAD+ <=> H+ + NADH + Oxaloacetate  (cytosol)
   Genes: COBRAProtein654

48. methylcitrate synthase, EC 2.3.3.5
   H2O + Oxaloacetate + Propanoyl-CoA => 2-Methylcitrate + CoA + H+  (cytosol)
   Genes: COBRAProtein145

49. 2-methylcitrate dehydratase, EC 4.2.1.79
   2-Methylcitrate => cis-2-Methylaconitate + H2O  (cytosol)
   Genes: COBRAProtein143

50. bifunctional aconitate hydratase 2/2-methylisocitrate dehydratase
   cis-2-Methylaconitate + H2O => methylisocitrate  (cytosol)
   Genes: COBRAProtein27

51. 2-methylisocitrate lyase
   methylisocitrate => Pyruvate + Succinate  (cytosol)
   Genes: COBRAProtein514 or COBRAProtein515

52. L-lactate dehydrogenase, EC 1.1.1.27
   L-Lactate + NAD+ <=> H+ + NADH + Pyruvate  (cytosol)
   Genes: COBRAProtein194

53. phosphoenolpyruvate synthase, EC 2.7.9.2
   ATP + H2O + Pyruvate => AMP + 2 H+ + Phosphoenolpyruvate + Phosphate  (cytosol)
   Genes: COBRAProtein276

54. pyruvate kinase, EC 2.7.1.40
   ADP + H+ + Phosphoenolpyruvate => ATP + Pyruvate  (cytosol)
   Genes: COBRAProtein539

55. phosphoenolpyruvate carboxylase, EC 4.1.1.31
   CO2 + H2O + Phosphoenolpyruvate => H+ + Oxaloacetate + Phosphate  (cytosol)
   Genes: COBRAProtein638

56. type II citrate synthase, EC 2.3.3.1, 2.3.3.16, 2.3.3.3
   Acetyl-CoA + H2O + Oxaloacetate <=> Citrate + CoA + H+  (cytosol)
   Genes: COBRAProtein36

57. citrate hydrolyase, EC 4.2.1.3
   Citrate <=> cis-Aconitate + H2O  (cytosol)
   Genes: COBRAProtein25 or COBRAProtein26 or COBRAProtein27

58. aconitate hydratase, EC 4.2.1.3
   cis-Aconitate + H2O <=> Isocitrate  (cytosol)
   Genes: COBRAProtein25 or COBRAProtein26 or COBRAProtein27

59. isocitrate lyase, EC 4.1.3.1
   Isocitrate => Glyoxylate + Succinate  (cytosol)
   Genes: COBRAProtein515

60. succinyl-CoA synthetase subunit alpha or succinyl-CoA synthetase subunit beta, EC 6.2.1.5
   ATP + CoA + Succinate <=> ADP + Phosphate + Succinyl-CoA  (cytosol)
   Genes: COBRAProtein448 or COBRAProtein322

61. isocitrate dehydrogenase, EC 1.1.1.42
   Isocitrate + NADP+ <=> 2-Oxoglutarate + CO2 + NADPH  (cytosol)
   Genes: COBRAProtein624

62. dihydrolipoamide dehydrogenase or 2-oxoglutarate dehydrogenase E1 component or dihydrolipoamide succinyltransferase, EC 1.2.1.52, 1.2.4.2, 1.8.1.4
   2-Oxoglutarate + CoA + NAD+ => CO2 + NADH + Succinyl-CoA  (cytosol)
   Genes: COBRAProtein547 or COBRAProtein548 or COBRAProtein106

63. glutamate synthase [NADPH] large chain precursor or glutamate synthase subunit beta, EC 1.4.1.13
   2-Oxoglutarate + L-Glutamine + H+ + NADPH => 2 L-Glutamate + NADP+  (cytosol)
   Genes: COBRAProtein572 or COBRAProtein573

64. adenylosuccinate lyase, EC 4.3.2.2
   N6-(1,2-Dicarboxyethyl)-AMP <=> AMP + Fumarate  (cytosol)
   Genes: COBRAProtein721

65. succinate-semialdehyde dehydrogenase [NADP+], EC 1.2.1.16, 1.2.1.79
   H2O + NADP+ + Succinic semialdehyde => 2 H+ + NADPH + Succinate  (cytosol)
   Genes: COBRAProtein77 or COBRAProtein78 or COBRAProtein79 or COBRAProtein80

66. Glycine transport via diffusion (extracellular to periplasm)
   Glycine [extracellular space] <=> Glycine [periplasm]

67. putative sodium:alanine symporter
   Glycine [periplasm] + Sodium [periplasm] <=> Glycine [cytosol] + Sodium [cytosol]
   Genes: COBRAProtein224

68. glycine/proton symporter
   Glycine [periplasm] + H+ [periplasm] <=> Glycine [cytosol] + H+ [cytosol]
   Genes: COBRAProtein287

69. F0F1 ATP synthase subunit A or F0F1 ATP synthase subunit B or F0F1 ATP synthase subunit delta or F0F1 ATP synthase subunit alpha or F0F1 ATP synthase subunit gamma or F0F1 ATP synthase subunit beta or F0F1 ATP synthase subunit epsilon, EC 3.6.3.14
   ADP [cytosol] + 4 H+ [periplasm] + Phosphate [cytosol] <=> ATP [cytosol] + H2O [cytosol] + 3 H+ [cytosol]
   Genes: COBRAProtein269 or COBRAProtein270 or COBRAProtein271 or COBRAProtein272 or COBRAProtein273 or COBRAProtein274 or COBRAProtein275

70. L-cysteine transport via diffusion (extracellular to periplasm)
   L-Cysteine [extracellular space] <=> L-Cysteine [periplasm]

71. not applicable, EC 3.6.3.21
   ATP [cytosol] + L-Cysteine [periplasm] + H2O [cytosol] => ADP [cytosol] + L-Cysteine [cytosol] + H+ [cytosol] + Phosphate [cytosol]
   Genes: (COBRAProtein118 and COBRAProtein119 and COBRAProtein120) or (COBRAProtein111 and COBRAProtein112 and COBRAProtein113 and COBRAProtein114)

72. cystathionine beta-lyase, EC 4.4.1.1, 4.4.1.28, 4.4.1.8
   L-Cysteine + H2O => Hydrogen sulfide + Ammonium + Pyruvate  (cytosol)
   Genes: COBRAProtein255 or COBRAProtein256

73. not applicable
   Hydrogen sulfide [cytosol] => Hydrogen sulfide [periplasm]

74. h2s transport via diffusion (extracellular to periplasm)
   Hydrogen sulfide [extracellular space] <=> Hydrogen sulfide [periplasm]

75. not applicable, EC 3.6.1.15, 3.6.1.3, 3.6.1.5
   ATP + H2O => ADP + H+ + Phosphate  (cytosol)

76. proton transport via diffusion (extracellular to periplasm)
   H+ [extracellular space] <=> H+ [periplasm]

77. sodium/proton antiporter
   H+ [periplasm] + Sodium [cytosol] => H+ [cytosol] + Sodium [periplasm]
   Genes: COBRAProtein481 and COBRAProtein482 and COBRAProtein483 and COBRAProtein484 and COBRAProtein485 and COBRAProtein486

78. homoserine kinase, EC 2.7.1.39
   ATP + L-Homoserine => ADP + H+ + O-Phospho-L-homoserine  (cytosol)
   Genes: COBRAProtein617

79. threonine synthase, EC 4.2.3.1
   H2O + O-Phospho-L-homoserine => Phosphate + L-Threonine  (cytosol)
   Genes: COBRAProtein639

80. threonine/proton antiporter
   H+ [periplasm] + L-Threonine [cytosol] => H+ [cytosol] + L-Threonine [periplasm]
   Genes: COBRAProtein237

81. high-affinity branched-chain amino acid transport, ATP-binding protein or leucine/isoleucine/valine transporter ATP-binding subunit or leucine/isoleucine/valine transporter permease subunit or high-affinity branched-chain amino acid transport system, permease protein or leu/Ile/val-binding protein precursor
   ATP [cytosol] + H2O [cytosol] + L-Threonine [periplasm] => ADP [cytosol] + H+ [cytosol] + Phosphate [cytosol] + L-Threonine [cytosol]
   Genes: COBRAProtein167 or COBRAProtein168 or COBRAProtein169 or COBRAProtein172 or COBRAProtein171

82. threonine dehydratase, EC 4.3.1.19
   L-Threonine => 2-Oxobutanoate + Ammonium  (cytosol)
   Genes: COBRAProtein288 or COBRAProtein289 or COBRAProtein290 or COBRAProtein291

83. ammonium exchanger
   Ammonium [periplasm] <=> Ammonium [cytosol]
   Genes: COBRAProtein335

84. L-lactate transport via diffusion (extracellular to periplasm)
   L-Lactate [extracellular space] <=> L-Lactate [periplasm]

85. L-lactate transport via proton symport (periplasm)
   H+ [periplasm] + L-Lactate [periplasm] <=> H+ [cytosol] + L-Lactate [cytosol]

86. not applicable, EC 3.5.4.17, 3.5.4.18
   ATP + H2O + H+ => ITP + Ammonium  (cytosol)

87. putative deoxyribonucleotide triphosphate pyrophosphatase, EC 3.6.1.-, 3.6.1.8, 3.6.1.9
   H2O + ITP => H+ + IMP + Diphosphate  (cytosol)
   Genes: COBRAProtein596

88. adenylosuccinate synthetase, EC 6.3.4.4
   L-Aspartate + GTP + IMP => N6-(1,2-Dicarboxyethyl)-AMP + GDP + 2 H+ + Phosphate  (cytosol)
   Genes: COBRAProtein750

89. Urea transport via diffusion (extracellular to periplasm)
   Urea [extracellular space] <=> Urea [periplasm]

90. glycolate transport via proton symport (reversible)
   Glycolate [periplasm] + H+ [periplasm] <=> Glycolate [cytosol] + H+ [cytosol]

91. glutathione transport via diffusion (extracellular to periplasm)
   Reduced glutathione [extracellular space] <=> Reduced glutathione [periplasm]

92. gamma-glutamyltranspeptidase, EC 3.4.19, 3.4.19.13
   Reduced glutathione + H2O => Cys-Gly + L-Glutamate  (periplasm)
   Genes: COBRAProtein333

93. ABC-transport protein, inner membrane component
   ATP [cytosol] + Cys-Gly [periplasm] + H2O [cytosol] => ADP [cytosol] + Cys-Gly [cytosol] + H+ [cytosol] + Phosphate [cytosol]
   Genes: COBRAProtein358

94. aminopeptidase N or leucyl aminopeptidase, EC 3.4.11.1, 3.4.11.2, 3.4.11.23
   Cys-Gly + H2O => L-Cysteine + Glycine  (cytosol)
   Genes: COBRAProtein141 or COBRAProtein142

95. not applicable
   CO2 [periplasm] <=> CO2 [cytosol]

96. oxidoreductase or putative sulfite reductase, EC 1.5.1.30, 1.5.1.45
   FAD + H+ + NADPH => FADH2 + NADP+  (cytosol)
   Genes: COBRAProtein174 or COBRAProtein404

97. superoxide production (quinone)
   2 O2 + Ubiquinol-8 => 2 H+ + 2 Superoxide anion + Ubiquinone-8  (cytosol)
   Genes: (COBRAProtein92 and COBRAProtein93 and COBRAProtein94) or (COBRAProtein95 and COBRAProtein96)

98. superoxide dismutase [Mn], EC 1.15.1.1
   2 H+ + 2 Superoxide anion => Hydrogen peroxide + O2  (cytosol)
   Genes: COBRAProtein671 or COBRAProtein672

99. dihydroxy-acid dehydratase, EC 4.2.1.9
   (R)-2,3-Dihydroxy-3-methylbutanoate => 3-Methyl-2-oxobutanoate + H2O  (cytosol)
   Genes: COBRAProtein43

100. adenylate kinase, EC 2.7.4.10, 2.7.4.4
   AMP + GTP <=> ADP + GDP  (cytosol)
   Genes: COBRAProtein294

101. D-amino acid dehydrogenase
   FAD + H2O + D-Phenylalanine => FADH2 + Ammonium + Phenylpyruvate  (cytosol)
   Genes: COBRAProtein60 or COBRAProtein557 or COBRAProtein558

102. putative carbonic anhydrase, EC 4.2.1.1
   CO2 + H2O <=> H+ + Bicarbonate  (cytosol)
   Genes: COBRAProtein379

103. methylcrotonyl-CoA carboxylase
   ATP + Bicarbonate + 3-methylcrotonyl-coenzyme A => ADP + H+ + 3-methylglutaconyl-coenzyme A + Phosphate  (cytosol)
   Genes: COBRAProtein715 and COBRAProtein716

104. methylglutaconyl-CoA hydratase
   H2O + 3-methylglutaconyl-coenzyme A => (S)-3-hydroxy-3-methylglutaryl-coenzyme A  (cytosol)
   Genes: COBRAProtein369

105. hydroxymethylglutaryl-CoA lyase
   (S)-3-hydroxy-3-methylglutaryl-coenzyme A => Acetoacetate + Acetyl-CoA  (cytosol)
   Genes: COBRAProtein636 or COBRAProtein637

106. CO2 transport via diffusion (extracellular to periplasm)
   CO2 [extracellular space] <=> CO2 [periplasm]

107. NADH-ubiquinone oxidoreductase chain 3 or NADH dehydrogenase subunit B or NADH dehydrogenase subunit D or NADH dehydrogenase subunit E or respiratory-chain NADH dehydrogenase, 51 kDa subunit or NADH dehydrogenase subunit G or NADH dehydrogenase subunit H or NADH dehydrogenase subunit I or NADH-ubiquinone oxidoreductase, chain J or NADH dehydrogenase subunit K or NADH-ubiquinone oxidoreductase, chain L or NADH dehydrogenase subunit M or NADH dehydrogenase subunit N, EC 1.6.5.3
   4 H+ [cytosol] + NADH [cytosol] + Ubiquinone-8 [cytosol] => 3 H+ [periplasm] + NAD+ [cytosol] + Ubiquinol-8 [cytosol]
   Genes: COBRAProtein239 or COBRAProtein240 or COBRAProtein241 or COBRAProtein242 or COBRAProtein243 or COBRAProtein244 or COBRAProtein245 or COBRAProtein246 or COBRAProtein247 or COBRAProtein248 or COBRAProtein249 or COBRAProtein250 or COBRAProtein251

108. iron (III) transport via diffusion (extracellular to periplasm)
   Fe3+ [extracellular space] <=> Fe3+ [periplasm]

109. not applicable, EC 3.6.3.30
   ATP [cytosol] + Fe3+ [periplasm] + H2O [cytosol] => ADP [cytosol] + Fe3+ [cytosol] + H+ [cytosol] + Phosphate [cytosol]

110. Fe(III) reduction
   FADH2 + 2 Fe3+ => FAD + 2 Fe2+ + 2 H+  (cytosol)

111. iron (Fe+2) transport out via proton antiport (periplasm)
   Fe2+ [cytosol] + H+ [periplasm] => Fe2+ [periplasm] + H+ [cytosol]

112. copper resitance protein, EC 1.16.3.1
   4 Fe2+ + 4 H+ + O2 => 4 Fe3+ + 2 H2O  (periplasm)
   Genes: COBRAProtein512

113. 3-isopropylmalate dehydrogenase, EC 1.1.1.85
   3-Carboxy-2-hydroxy-4-methylpentanoate + NAD+ => 3-Carboxy-4-methyl-2-oxopentanoate + H+ + NADH  (cytosol)
   Genes: COBRAProtein645

114. 3-isopropylmalate dehydrogenase, EC 1.1.1.85
   3-Carboxy-4-methyl-2-oxopentanoate + H+ => 4-Methyl-2-oxopentanoate + CO2  (cytosol)
   Genes: COBRAProtein645

115. branched-chain amino acid dehydrogenase complex
   4-Methyl-2-oxopentanoate + CoA + NAD+ => CO2 + 3-methylbutanoyl-coenzyme A + NADH  (cytosol)
   Genes: (COBRAProtein100 or COBRAProtein101 or COBRAProtein102 or COBRAProtein103) and (COBRAProtein104 or COBRAProtein105 or COBRAProtein106) and COBRAProtein107

116. acyl-CoA dehydrogenase (3-methylbutanoyl-CoA)
   FAD + 3-methylbutanoyl-coenzyme A <=> FADH2 + 3-methylcrotonyl-coenzyme A  (cytosol)
   Genes: COBRAProtein200 or COBRAProtein201

117. not applicable
   O2 [periplasm] <=> O2 [cytosol]

118. nucleoside diphosphate kinase or adenylate kinase, EC 2.7.4.6
   ATP + GDP <=> ADP + GTP  (cytosol)
   Genes: COBRAProtein373 or COBRAProtein294

119. ammonia transport via diffusion (extracellular to periplasm)
   Ammonium [extracellular space] <=> Ammonium [periplasm]

120. oxygen transport via diffusion (extracellular to periplasm)
   O2 [extracellular space] <=> O2 [periplasm]

121. water exchanger
   H2O [periplasm] <=> H2O [cytosol]

122. exopolyphosphatase or inorganic pyrophosphatase, EC 3.6.1.1
   H2O + Diphosphate => H+ + 2 Phosphate  (cytosol)
   Genes: COBRAProtein97 or COBRAProtein504

123. cytochrome D ubiquinol oxidase subunit I or cytochrome D ubiquinol oxidase subunit II
   2 H+ [cytosol] + 0.5 O2 [cytosol] + Ubiquinol-8 [cytosol] => H2O [cytosol] + 2 H+ [periplasm] + Ubiquinone-8 [cytosol]
   Genes: COBRAProtein95 or COBRAProtein96

124. isopropylmalate isomerase large subunit or isopropylmalate isomerase small subunit, EC 4.2.1.33
   3-Carboxy-2-hydroxy-4-methylpentanoate <=> 2-Isopropylmaleate + H2O  (cytosol)
   Genes: COBRAProtein393 or COBRAProtein394

125. putative membrane transport protein
   Glycolate [periplasm] + Sodium [periplasm] => Glycolate [cytosol] + Sodium [cytosol]
   Genes: COBRAProtein59

126. H2O transport via diffusion (extracellular to periplasm)
   H2O [extracellular space] <=> H2O [periplasm]

127. homoserine dehydrogenase (NADPH), EC 1.1.1.3
   L-Homoserine + NADP+ <=> L-Aspartate 4-semialdehyde + H+ + NADPH  (cytosol)
   Genes: COBRAProtein673

128. aspartate-semialdehyde dehydrogenase, EC 1.2.1.11
   L-Aspartate 4-semialdehyde + NADP+ + Phosphate <=> 4-Phospho-L-aspartate + H+ + NADPH  (cytosol)
   Genes: COBRAProtein720

129. aspartate kinase, EC 2.7.2.4
   L-Aspartate + ATP <=> 4-Phospho-L-aspartate + ADP  (cytosol)
   Genes: COBRAProtein447

130. NAD(P) transhydrogenase, EC 1.6.1.1
   2 H+ [periplasm] + NADH [cytosol] + NADP+ [cytosol] => 2 H+ [cytosol] + NAD+ [cytosol] + NADPH [cytosol]
   Genes: COBRAProtein48 and COBRAProtein49 and COBRAProtein50

131. pyridoxal kinase, EC 2.7.1.35
   ATP + Pyridoxal => ADP + H+ + Pyridoxal 5'-phosphate  (cytosol)
   Genes: COBRAProtein34

132. not applicable, EC 3.1.3.74
   H2O + Pyridoxal 5'-phosphate => Phosphate + Pyridoxal  (cytosol)

133. alcaligin Fe(III) binding (spontaneous)
   3 alcaligin + 2 Fe3+ => Ferric iron-bound alcaligin (3:2 molar ratio Fe2Alc3)  (extracellular space)

134. transport protein ExbB/ExbD/TonB/FauA
   Ferric iron-bound alcaligin (3:2 molar ratio Fe2Alc3) [extracellular space] + H+ [periplasm] => Ferric iron-bound alcaligin (3:2 molar ratio Fe2Alc3) [periplasm] + H+ [cytosol]
   Genes: COBRAProtein767 and COBRAProtein13 and COBRAProtein14 and COBRAProtein15

135. ABC-transport protein FbpABC
   ATP [cytosol] + Ferric iron-bound alcaligin (3:2 molar ratio Fe2Alc3) [periplasm] + H2O [cytosol] => ADP [cytosol] + Ferric iron-bound alcaligin (3:2 molar ratio Fe2Alc3) [cytosol] + H+ [cytosol] + Phosphate [cytosol]
   Genes: COBRAProtein18 and COBRAProtein19 and COBRAProtein20

136. Ferric alcaligin reductase
   Ferric iron-bound alcaligin (3:2 molar ratio Fe2Alc3) + Reduced riboflavin => 3 alcaligin + 2 Fe2+ + 2 H+ + Riboflavin  (cytosol)
   Genes: COBRAProtein555

137. alcaligin export protein
   alcaligin [cytosol] + H+ [periplasm] => alcaligin [periplasm] + H+ [cytosol]
   Genes: COBRAProtein17

138. alcaligin transport (periplasm to extracellular)
   alcaligin [periplasm] + H+ [periplasm] => alcaligin [extracellular space] + H+ [cytosol]

139. oxidoreductase or putative sulfite reductase, EC 1.5.1.30, 1.5.1.41
   H+ + NADPH + Riboflavin => NADP+ + Reduced riboflavin  (cytosol)
   Genes: COBRAProtein174 or COBRAProtein404

140. Ferric alcaligin reductase
   Ferric iron-bound alcaligin (3:2 molar ratio Fe2Alc3) + Reduced FMN => 3 alcaligin + 2 Fe2+ + FMN + 2 H+  (cytosol)
   Genes: COBRAProtein555

141. oxidoreductase or putative sulfite reductase, EC 1.5.1.-, 1.5.1.38, 1.5.1.39
   FMN + H+ + NADPH => Reduced FMN + NADP+  (cytosol)
   Genes: COBRAProtein174 or COBRAProtein404

142. thioredoxin 1, EC 1.11.1.15, 1.11.1.16
   Hydrogen peroxide + Reduced thioredoxin => 2 H2O + Oxidized thioredoxin  (cytosol)
   Genes: COBRAProtein176

143. thioredoxin 1 or thioredoxin reductase, EC 1.6.4.5, 1.8.1.9
   H+ + NADPH + Oxidized thioredoxin => NADP+ + Reduced thioredoxin  (cytosol)
   Genes: COBRAProtein176 or COBRAProtein254

Boundary reactions, extracellular space, leaves the system: Hydrogen sulfide; Urea; Calcium; Glycine; magnesium; Chloride; H2O; CO2.

Boundary reactions, extracellular space, enters the system: Ammonium; Reduced glutathione; O2; L-Glutamate; magnesium; L-Lactate; Calcium; L-Cysteine; H+; Chloride.

Genes: COBRAProtein685, COBRAProtein686, COBRAProtein41, COBRAProtein44, COBRAProtein269, COBRAProtein270, COBRAProtein271, COBRAProtein272, COBRAProtein273, COBRAProtein274, COBRAProtein275, COBRAProtein671, COBRAProtein672, COBRAProtein675, COBRAProtein676, COBRAProtein481, COBRAProtein482, COBRAProtein483, COBRAProtein484, COBRAProtein485, COBRAProtein486, COBRAProtein299, COBRAProtein300, COBRAProtein224, COBRAProtein357, COBRAProtein346, COBRAProtein347, COBRAProtein617, COBRAProtein335, COBRAProtein720, COBRAProtein34, COBRAProtein369, COBRAProtein515, COBRAProtein751, COBRAProtein255, COBRAProtein256, COBRAProtein18, COBRAProtein19, COBRAProtein20, COBRAProtein176, COBRAProtein596, COBRAProtein141, COBRAProtein142, COBRAProtein25, COBRAProtein26, COBRAProtein27, COBRAProtein767, COBRAProtein13, COBRAProtein14, COBRAProtein15, COBRAProtein542, COBRAProtein543, COBRAProtein639, COBRAProtein102, COBRAProtein107, COBRAProtein106, COBRAProtein472, COBRAProtein174, COBRAProtein404, COBRAProtein526, COBRAProtein527, COBRAProtein528, COBRAProtein529, COBRAProtein280, COBRAProtein167, COBRAProtein168, COBRAProtein169, COBRAProtein172, COBRAProtein171, COBRAProtein287, COBRAProtein640, COBRAProtein3, COBRAProtein118, COBRAProtein119, COBRAProtein120, COBRAProtein111, COBRAProtein112, COBRAProtein113, COBRAProtein114, COBRAProtein92, COBRAProtein93, COBRAProtein94, COBRAProtein95, COBRAProtein96, COBRAProtein544, COBRAProtein613, COBRAProtein503, COBRAProtein43, COBRAProtein163, COBRAProtein164, COBRAProtein654, COBRAProtein294, COBRAProtein745, COBRAProtein60, COBRAProtein557, COBRAProtein558, COBRAProtein100, COBRAProtein101, COBRAProtein103, COBRAProtein104, COBRAProtein105, COBRAProtein379, COBRAProtein514, COBRAProtein477, COBRAProtein225, COBRAProtein434, COBRAProtein435, COBRAProtein555, COBRAProtein17, COBRAProtein358, COBRAProtein239, COBRAProtein240, COBRAProtein241, COBRAProtein242, COBRAProtein243, COBRAProtein244, COBRAProtein245, COBRAProtein246, COBRAProtein247, COBRAProtein248, COBRAProtein249, COBRAProtein250, COBRAProtein251, COBRAProtein645, COBRAProtein661, COBRAProtein281, COBRAProtein662, COBRAProtein333, COBRAProtein32, COBRAProtein361, COBRAProtein373, COBRAProtein547, COBRAProtein548, COBRAProtein200, COBRAProtein201, COBRAProtein636, COBRAProtein637, COBRAProtein718, COBRAProtein77, COBRAProtein78, COBRAProtein79, COBRAProtein80, COBRAProtein145, COBRAProtein143, COBRAProtein194, COBRAProtein151, COBRAProtein138, COBRAProtein152, COBRAProtein153, COBRAProtein154, COBRAProtein155, COBRAProtein139, COBRAProtein156, COBRAProtein157, COBRAProtein158, COBRAProtein159, COBRAProtein160, COBRAProtein137, COBRAProtein161, COBRAProtein162, COBRAProtein727, COBRAProtein313, COBRAProtein539, COBRAProtein627, COBRAProtein512, COBRAProtein276, COBRAProtein456, COBRAProtein638, COBRAProtein97, COBRAProtein504, COBRAProtein750, COBRAProtein721, COBRAProtein237, COBRAProtein684, COBRAProtein624, COBRAProtein533, COBRAProtein288, COBRAProtein289, COBRAProtein290, COBRAProtein291, COBRAProtein393, COBRAProtein394, COBRAProtein59, COBRAProtein651, COBRAProtein36, COBRAProtein572, COBRAProtein573, COBRAProtein254, COBRAProtein673, COBRAProtein448, COBRAProtein322, COBRAProtein48, COBRAProtein49, COBRAProtein50, COBRAProtein715, COBRAProtein716, COBRAProtein447